SLC5A3: innate immunity interactions
Curated in InnateDB. Organism: Homo sapiens.

- Complex of 3 interactors (physical association; SLC5A3 dna). chromatin immunoprecipitation assay, epithelial cell, colorectal adenocarcinoma cell line, PMID 17600221